Equation: beta-D-4-deoxy-Delta(4)-GlcpA-(1->3)-beta-D-GalpNAc + H2O = 5-dehydro-4-deoxy-D-glucuronate + N-acetyl-beta-D-galactosamine
Left side:
- beta-D-4-deoxy-Delta(4)-GlcpA-(1->3)-beta-D-GalpNAc [β-D-4-deoxy-Δ4-GlcpA-(1→3)-β-D-GalpNAc(1−)]: CHEBI:63263; formula C14H20NO11, charge -1; SMILES CC(=O)N[C@@H]1[C@@H](O[C@@H]2OC(C(=O)[O-])=C[C@H](O)[C@H]2O)[C@@H](O)[C@@H](CO)O[C@H]1O
- H2O [water]: CHEBI:15377; formula H2O, charge 0; SMILES O
Right side:
- 5-dehydro-4-deoxy-D-glucuronate: CHEBI:17117; formula C6H7O6, charge -1; SMILES O=C[C@H](O)[C@@H](O)CC(=O)C(=O)[O-]
- N-acetyl-beta-D-galactosamine [N-acetyl-β-D-galactosamine]: CHEBI:28497; formula C8H15NO6, charge 0; SMILES CC(=O)N[C@@H]1[C@@H](O)[C@@H](O)[C@@H](CO)O[C@H]1O
Reaction SMILES (left to right): CC(=O)N[C@@H]1[C@@H](O[C@@H]2OC(C(=O)[O-])=C[C@H](O)[C@H]2O)[C@@H](O)[C@@H](CO)O[C@H]1O.[H]O[H]>>[H]C(=O)[C@H](O)[C@@H](O)CC(=O)C(=O)[O-].CC(=O)N[C@@H]1[C@@H](O)[C@@H](O)[C@@H](CO)O[C@H]1O
Status: approved, chemically balanced.

Literature: PMID:16630576, PMID:10441389, PMID:15148314

Enzyme classification: EC 3.2.1.179, gellan tetrasaccharide unsaturated glucuronosyl hydrolase
Rhea entry RHEA:31651.
